MFS transporter, DHA2 family, multidrug resistance protein
KEGG ortholog K08170
Symbol: norB, norC

## Modules
* Multidrug resistance, efflux pump NorB (M00702)

## Functional classification
* KEGG Orthology (KO) > Brite Hierarchies > Protein families: signaling and cellular processes > Transporters
* KEGG Orthology (KO) > Brite Hierarchies > Protein families: signaling and cellular processes > Antimicrobial resistance genes
* Transporters > Major facilitator superfamily (MFS) > Drug transporters > Drug:H+ antiporter-2 (14 spanner) (DHA2) family
* Antimicrobial resistance genes > Gene sets > Multipdrug resistance modules > Multidrug resistance, efflux pump NorB

## Cross-references
* COG: COG0477
* TC: 2.A.1.3.23 2.A.1.3.59

## References
* Truong-Bolduc QC et al. MgrA is a multiple regulator of two new efflux pumps in Staphylococcus aureus. J Bacteriol 187:2395-405 (2005) doi:10.1128/JB.187.7.2395-2405.2005
